Organism: Gallus gallus
Source: PhosphoSitePlus kinase-substrate dataset
Notation: residue and position, then seven residues on each side, with modifiable residues in lower case

Substrates (1):
- CRK (CRK proto-oncogene, adaptor protein): Y222 GGPEPGPyAQPSINT (in vitro, human kinase)

Kinase: ABL2 (ABL proto-oncogene 2, non-receptor tyrosine kinase)
